# Cytosol;Golgi apparatus;Nucleoplasm
Organism: Homo sapiens
Source: HPA subcellular, main location

Members (5):
1. AKT3, FKRP, OTUD6B, PSMG1, TNNT1